PGR-RBM23 complex
Homo sapiens, CORUM

RBM23 (CAPERbeta) is able to interact with progesterone receptor (PGR) in a ligand-independent manner. RBM23 was also shown to alter alternative splicing of a calcitonin/calcitonin gene-related peptide minigene in a hormone-dependent manner.

Synonyms: PGR-CAPERbeta complex
Functions: nucleus; positive regulation of DNA-templated transcription; cellular response to progesterone stimulus
Drugs: Using luciferase reporter gene experiments in HeLa cells, it was shown that progesterone increases the activity of the PGR-RBM23 complex (PMID: 11704680).
Cell line: in vitro
Purification: gst pull down
Reference: PMID 15694343

Subunits (2):
- PGR (progesterone receptor): Progesterone receptor
- RBM23 (RNA binding motif protein 23): Probable RNA-binding protein 23
